mRNA interferase RelE (relE, b1563, UniProt P0C077)

Organism: Escherichia coli K-12 MG1655
EC: 3.1.-.-
General function: transcription, DNA-templated
Specific function: Toxic component of a type II toxin-antitoxin (TA) module (PubMed:9767574). A sequence-specific, ribosome-dependent mRNA endoribonuclease that inhibits translation during amino acid starvation (the stringent response). In vitro acts by cleaving mRNA with high codon specificity in the ribosomal A site between positions 2 and 3. The stop codon UAG is cleaved at a fast rate while UAA and UGA are cleaved with intermediate and slow rates. In vitro mRNA cleavage can also occur in the ribosomal E site after peptide release from peptidyl-tRNA in the P site as well as on free 30S subunits (PubMed:12526800). In vivo cuts frequently in the first 100 codons, most frequently after the second and third base and rarely near the stop codon (PubMed:21324908). Overexpression of RelE results in the inhibition of bacterial growth and a sharp decrease in colony-forming ability which is neutralized by the labile cognate antitoxin RelB. Overexpression also sharply increases persisters (cells that neither grow nor die in the presence of bactericidal agents and are largely responsible for high levels of biofilm tolerance to antimicrobials) (PubMed:15576765). Plays a role in dormancy when expressed in high-density cells in the absence of antitoxin RelB; amino acid starvation and an unidentified extracellular factor promote dormancy, while expression of antitoxin RelB restores cell culturability (PubMed:22210768). Acts with RelB as a corepressor of relBE transcription, considerably increasing the repression of RelB alone. 2 RelB dimers bind to 2 operator sequences; DNA-binding and repression is stronger when complexed with toxin/corepressor RelE by conditional cooperativity (PubMed:9767574, PubMed:19747491, PubMed:18501926, PubMed:22981948).Seems to be a principal mediator of cell death in liquid media (PubMed:19707553). Implicated in hydroxy radical-mediated cell death induced by hydroxyurea treatment (PubMed:20005847).Cross-talk can occur between different TA modules. Ectopic expression of this toxin induces transcription of 7 tested TA modules (dinJ/yafQ, hicAB, mazEF, mqsRA, prlF(sohA)/yhaV, relBEF and yefM/yoeB) with specific cleavage of the relBEF mRNA produced immediately upstream and within the relB coding sequence. The cleaved mRNA can be translated into RelE, leading to a positive feedback cycle of RelE expression. The relBEF operon is required for transcription of the mazEF TA module operon during amino acid starvation.

Gene Ontology
Function: cellular response to amino acid starvation; endoribonuclease activity; mRNA catabolic process; negative regulation of translation; regulation of transcription, DNA-templated; response to antibiotic; ribosome binding; RNA phosphodiester bond hydrolysis, endonucleolytic; rRNA binding; transcription, DNA-templated